MNXR169710: reaction in the MetaNetX namespace

Reaction: 2 oxidized [2Fe-2S]-[ferredoxin] + (25S)-3-oxocholest-4-en-26-al + 2 H2O = 2 reduced [2Fe-2S]-[ferredoxin] + (25S)-3-oxocholest-4-en-26-ol + O2
Not balanced or not checked.
Compounds:
- oxidized [2Fe-2S]-[ferredoxin] (MNXM1089881; rheaG:10000)
- (25S)-3-oxocholest-4-en-26-al (MNXM725977; chebi:83863), C27H42O2, charge 0, SMILES C[C@H](C=O)CCC[C@@H](C)[C@H]1CC[C@H]2[C@@H]3CCC4=CC(=O)CC[C@]4(C)[C@H]3CC[C@]12C
- H2O (WATER; mnx:WATER), H2O, charge 0, SMILES [H]O[H]
- reduced [2Fe-2S]-[ferredoxin] (MNXM1089882; rheaG:10001)
- (25S)-3-oxocholest-4-en-26-ol (MNXM145957; chebi:83860), C27H44O2, charge 0, SMILES C[C@H](CO)CCC[C@@H](C)[C@H]1CC[C@H]2[C@@H]3CCC4=CC(=O)CC[C@]4(C)[C@H]3CC[C@]12C
- O2 (MNXM735438; chebi:15379), O2, charge 0, SMILES O=O

The same reaction in each source database:
- Rhea 51568: (25S)-3-oxocholest-4-en-26-ol + 2 reduced [2Fe-2S]-[ferredoxin] + O2 + 2 H(+) = (25S)-3-oxocholest-4-en-26-al + 2 oxidized [2Fe-2S]-[ferredoxin] + 2 H2O
